Calcr (MGI:MGI:101950)
Organism: Mus musculus
Type: Gene Ontology causal activity model

Annotated activities:
- Calcr has calcitonin receptor activity [PMID 7988453]
- Calcr acts causally upstream of or within not regulation of bone resorption [PMID 14970190]
- Calcr acts causally upstream of or within adenylate cyclase-activating G protein-coupled receptor signaling pathway [PMID 7988453]
- Calcr acts causally upstream of or within regulation of mRNA stability (input Calcr) [PMID 9002981]
- Calcr acts causally upstream of or within osteoclast differentiation (occurs in bone marrow; results in acquisition of features of osteoclast) [PMID 7664679]
- Calcr acts causally upstream of or within positive regulation of cytosolic calcium ion concentration [PMID 9753683]
- Calcr acts causally upstream of or within negative regulation of ossification [PMID 14970190]
Other statements:
- Calcr (located in acrosomal vesicle (part of sperm)) [PMID 12704735]
- Calcr (located in cilium (part of sperm)) [PMID 12704735]